Coagulation leads to Diminished protective oxidative stress response
Key event relationship 2360, AOP-Wiki
Upstream event: Coagulation
Downstream event: Diminished protective oxidative stress response

Taxa (evidence): human (moderate)
Life stages: All life stages (moderate)
Sex: Unspecific (moderate)

Part of:
- Binding to ACE2 leading to thrombosis and disseminated intravascular coagulation (AOP 379)

Description:
Blood coagulation through activation and recruitment of platelets following vessel-wall injury induces formation of thrombin through coagulation cascade, which induces reactive oxygen species generation by NOX enzymes in vascular cells (André-Lévigne D et al., 2017). Coagulation is a complex process that involves the formation of blood clots to prevent excessive bleeding. During injury or infection, tissue damage activates the coagulation cascade. Coagulation factors, such as tissue factor (TF), initiate clot formation by converting fibrinogen to fibrin. Simultaneously, inflammation is triggered, involving immune cells, cytokines, and chemokines. Reactive oxygen species (ROS) are produced during cell metabolism. ROS include radicals (e.g., superoxide anion, hydroxyl radical, nitric oxide) and non-radicals (e.g., hydrogen peroxide) and play dual roles: harmful (e.g., cell death pathways) and beneficial (e.g., microbial killing). Neutrophils and macrophages use ROS to kill engulfed pathogens. Chronic granulomatous disease (CGD), caused by NADPH oxidase deficiency, impairs ROS-dependent pathogen killing. ROS contribute to inflammation, signal transduction, cell migration, and gene expression. Hydrogen peroxide (H₂O₂) modulates gene expression via redox-based epigenetic modifications and transcriptional regulation. ROS are essential for immune system function. Coagulation and ROS intersect in immune responses, impacting both protective immunity and potential harm.

Evidence collection:
The references were searched with terms "ROS" or "reactive oxygen species" and "coagulation" in NCBI database. The references that have relevant insights where coagulation leads to diminished protective response to ROS were selected and cited.
Copilot GPT was input with a question "Please write Key Event Relationship starts from coagulation leading to diminished protective response to reactive oxygen species" on June 7th 2024 (ChatGPT4). The answers of Co-pilot were modified to fit the AOP-Wiki.

Biological plausibility:
Coagulation induces extracellular ROS production in a C5a-dependent manner that contributes to organ injury (Barrett, Hsu et al. 2018). Coagulation balance that refers to the interaction between the procoagulant pathways specific for clot formation and hose mechanisms included in the fibrinolysis system influences dysregulation of homeostasis maintenance, which lead sot oxidative stress (Robea, Balmus et al. 2023).

Empirical evidence:
Inhibition of activated protein C, an anti-coagulant involved in the interactions between the coagulation and immune systems, induces decreases in peripheral CD4+ T cells, which induces immune suppression (Alabanza, Esmon et al. 2013).

Uncertainties and inconsistencies:
Relationship between coagulation and diminished protective oxidative stress response is both directions and the amplification of the magnitude may be involved in feedback loop. There is uncertainty in terms of the relations in amount of the coagulation factors and reactive oxygen species.

Response-response relationship:
Thrombin (50 mU/ml, 2 min) induced ROS production (Balykina, Naida et al. 2024). The flavonoid aglycones (100 uM, 30 min) such as luteolin, myricetin, quecetin, eriodictyol, kaempferol, and apigenin inhibited thrombin-induced ROS formation (Panth, Paudel et al. 2016, Jomova, Raptova et al. 2023).

Time scale:
Thrombin treatment for 2 min induced ROS production in human platelets (Balykina, Naida et al. 2024).

Feedback loops:
Increased ROS caused by diminished response to ROS causes oxidative stress and coagulation (Gutmann, Siow et al. 2020).
Increased oxidative stress has been reported in various cardiovascular-related diagnoses (Panth, Paudel et al. 2016, Ranneh, Ali et al. 2017, Jomova, Raptova et al. 2023).

Taxonomic applicability:
The KER applies to Homo sapiens (Robea, Balmus et al. 2023), Mus musculus (Alabanza, Esmon et al. 2013).

References:
Alabanza, L. M., N. L. Esmon, C. T. Esmon and M. S. Bynoe (2013). "Inhibition of endogenous activated protein C attenuates experimental autoimmune encephalomyelitis by inducing myeloid-derived suppressor cells." J Immunol 191(7): 3764-3777.
André-Lévigne D, Modarressi A, Pepper MS, Cuenod BP. (2017) Reactive Oxygen Species and NOX Enzymes Are Emerging as Key Players in Cutaneous Wound Repair. Int J Mol Sci. 18(10):2149.
Balykina, A., L. Naida, K. Kirkgöz, V. O. Nikolaev, E. Fock, M. Belyakov, A. Whaley, A. Whaley, V. Shpakova, N. Rukoyatkina and S. Gambaryan (2024). "Antiplatelet Effects of Flavonoid Aglycones Are Mediated by Activation of Cyclic Nucleotide-Dependent Protein Kinases." Int J Mol Sci 25(9).
Barrett, C. D., A. T. Hsu, C. D. Ellson, Y. M. B, Y. W. Kong, J. D. Greenwood, S. Dhara, M. D. Neal, J. L. Sperry, M. S. Park, M. J. Cohen, B. S. Zuckerbraun and M. B. Yaffe (2018). "Blood clotting and traumatic injury with shock mediates complement-dependent neutrophil priming for extracellular ROS, ROS-dependent organ injury and coagulopathy." Clin Exp Immunol 194(1): 103-117.
Bassoy, E.Y.; Walch, M.; Martinvalet, D. Reactive Oxygen Species: Do They Play a Role in Adaptive Immunity? Frontiers in Immunology 2021, 12, doi:10.3389/fimmu.2021.755856.
Gutmann, C.; Siow, R.; Gwozdz, A.M.; Saha, P.; Smith, A. Reactive Oxygen Species in Venous Thrombosis. International Journal of Molecular Sciences 2020, 21, 1918.
Jomova, K.; Raptova, R.; Alomar, S.Y.; Alwasel, S.H.; Nepovimova, E.; Kuca, K.; Valko, M. Reactive oxygen species, toxicity, oxidative stress, and antioxidants: chronic diseases and aging. Archives of Toxicology 2023, 97, 2499-2574, doi:10.1007/s00204-023-03562-9.
Martinvalet, D.; Walch, M. Editorial: The Role of Reactive Oxygen Species in Protective Immunity. Frontiers in Immunology 2022, 12, doi:10.3389/fimmu.2021.832946.
Panth, N.; Paudel, K.R.; Parajuli, K. Reactive Oxygen Species: A Key Hallmark of Cardiovascular Disease. Advances in Medicine 2016, 2016, 9152732, doi:https://doi.org/10.1155/2016/9152732.
Ranneh, Y.; Ali, F.; Akim, A.M.; Hamid, H.A.; Khazaai, H.; Fadel, A. Crosstalk between reactive oxygen species and pro-inflammatory markers in developing various chronic diseases: a review. Applied Biological Chemistry 2017, 60, 327-338, doi:10.1007/s13765-017-0285-9.
Robea, M. A., I.-M. Balmus, I. Girleanu, L. Huiban, C. Muzica, A. Ciobica, C. Stanciu, C. D. Cimpoesu and A. Trifan (2023). "Coagulation Dysfunctions in Non-Alcoholic Fatty Liver Disease—Oxidative Stress and Inflammation Relevance." Medicina 59(9): 1614.